Organism: Methylobacterium sp. (strain 4-46)

Member: Light-independent protochlorophyllide reductase subunit B, gene bchB (M446_3719), UniProt B0UDK6, EC 1.3.7.7
  chlorophyllide a + oxidized 2[4Fe-4S]-[ferredoxin] + 2 ADP + 2 phosphate = protochlorophyllide a + reduced 2[4Fe-4S]-[ferredoxin] + 2 ATP + 2 H2O [RHEA:28202]
  Cofactors: [4Fe-4S] cluster
  Function: Component of the dark-operative protochlorophyllide reductase (DPOR) that uses Mg-ATP and reduced ferredoxin to reduce ring D of protochlorophyllide (Pchlide) to form chlorophyllide a (Chlide). This reaction is light-independent. The NB-protein (BchN-BchB) is the catalytic component of the complex.
  Evidence for the pathway: by sequence model
Member: Light-independent protochlorophyllide reductase iron-sulfur ATP-binding protein, gene bchL (M446_3721), UniProt B0UDK8, EC 1.3.7.7
  chlorophyllide a + oxidized 2[4Fe-4S]-[ferredoxin] + 2 ADP + 2 phosphate = protochlorophyllide a + reduced 2[4Fe-4S]-[ferredoxin] + 2 ATP + 2 H2O [RHEA:28202]
  Cofactors: [4Fe-4S] cluster
  Evidence for the pathway: by sequence model

Pathway: bacteriochlorophyll biosynthesis (light-independent) (porphyrin-containing compound metabolism) in Methylobacterium sp. (strain 4-46).
